SynGO synapse annotation of Capzb
Organism: Mus musculus
Type: Gene Ontology causal activity model
Rationale: Fig.3A: "A punctate and discrete CapZ signal was found in the spines of CA1 pyramidal and dentate granule cells (Fig. 3A, N = 4 cells each from four mice from three independent experiments for CA1 apical, CA1 basal and dentate apical dendrites)." Fig. 3C. "CapZ beta 2 was often detected at the postsynaptic density (arrows) and was also found in the extrasynaptic plasma membrane and cytosol (arrowheads) of dendritic spines". Experimental description: Fig. 3. "Distribution and localization of CapZ in the hippocampus in vivo. (A) The CapZ i.r. (purple) in spines was examined in the brain sections of Thy1-mGFP (membrane-bound GFP; green) mice."
Gene products: Capzb

Annotated activities:
1. activity of Capzb [PMID 20545768]
   occurs in: postsynaptic density (part of Schaffer collateral - CA1 synapse) [PMID 20545768]
2. activity of Capzb [PMID 20545768]
   occurs in: postsynaptic density (part of hippocampal mossy fiber to CA3 synapse) [PMID 20545768]